malaoxon
Mus musculus, Comparative Toxicogenomics Database, MeSH C100082

Malaoxon results in decreased activity of protein:
- Ache (PMID 20406208)
- Pnpla6 (PMID 9268605)

Interactions in context:
- Dichlorvos promotes the reaction [malaoxon results in decreased activity of ACHE protein] (PMID 597376)
- K075 compound inhibits the reaction [malaoxon results in decreased activity of ACHE protein] (PMID 20406208)
- Obidoxime Chloride inhibits the reaction [malaoxon results in decreased activity of ACHE protein] (PMID 20406208)
- pralidoxime inhibits the reaction [malaoxon results in decreased activity of ACHE protein] (PMID 20406208)
- Trimedoxime inhibits the reaction [malaoxon results in decreased activity of ACHE protein] (PMID 20406208)
- PON1 affects the susceptibility to [diazoxon co-treated with malaoxon] (PMID 19371602)
- PON1 affects the susceptibility to [O,O-diethyl O-3,5,6-trichloro-2-pyridyl phosphate co-treated with malaoxon] (PMID 19371602)
